Network pathway: pathway enrichment analysis was performed
Systems Pharmacological Approach to Investigate the Mechanism of Acori Tatarinowii Rhizoma for Alzheimer's Disease. Zhenyan Song, et al. Evid Based Complement Alternat Med. 2018;2018:5194016. PMC6040288, F9

Network pathway: pathway enrichment analysis was performed. 97 filtered target genes were mapped into Alzheimer's disease pathway from the Kyoto Encyclopedia of Genes and Genomes (KEGG) to confirm the possible effect pathway of Acori Tatarinowii Rhizoma (ATR) on Alzheimer's disease.

Text mining of the figure suggests these Homo sapiens genes: APP, FES, RTN4, LPL, BID, FADD, TNF, APOE
